Bsx: innate immunity interactions
Curated in InnateDB. Organism: Mus musculus.

- Rest interacts with Bsx (physical association; Bsx dna). chromatin immunoprecipitation assay, epithelial cell, teratocarcinoma cell line, PMID 17944879
- Sp1 interacts with Bsx (physical association; Bsx dna). chromatin immunoprecipitation assay, epithelial cell, teratocarcinoma cell line, PMID 17944879